Caption: A cellular model of the rapid signaling of estrogen in hypothalamic neurons. Schematic overview showing the rapid versus delayed ER-mediated modulation of neurotransmitter-regulated G-protein-coupled receptors via a membrane-associated ER in hypothalamic neurons. Rapid signaling: E2 activates a membrane-associated ER that is Gαq-coupled to activation of phospholipase C that catalyzes the hydrolysis of membrane-bound phosphatidylinositol 4,5-biphosphate (PIP2) to inositol 1,4,5 triphosphate (IP3) and DAG. Calcium is released from intracellular stores (endoplasmic reticulum) by IP3, and DAG activates PKCδ. Through phosphorylation, AC VII activity is upregulated by PKCδ. The generation of cAMP activates PKA, which can rapidly uncouple GABAB and μ-opioid (μ) receptors from their effector system through phosphorylation of a downstream effector molecule (e.g., the inwardly rectifying K+ channel, or GIRK). ER-mediated modulation of kinase pathways either reduces the capacity of neuromodulators such as GABA and β-endorphin (βEnd) to inhibit hypothalamic neuronal excitability, or augments the ability of neurotransmitters such as glutamate to increase neuronal excitability (data not shown). Delayed signaling: rapid ER-mediated activation of PKA can lead to phosphorylation of cAMP-responsive element-binding protein (pCREB), which can then alter gene transcription through its interaction with the cAMP-responsive element (CRE). Moreover, other isoforms of PKC can phosphorylate raf-1 (Raf), leading to activation of the MAP kinase pathway and new gene transcription and protein (e.g., GPCRs) synthesis in an estrogen-response element-independent manner.
Paper: Rapid Signaling of Estrogen in Hypothalamic Neurons Involves a Novel G-Protein-Coupled Estrogen Receptor that Activates Protein Kinase C. Jian Qiu, et al. J Neurosci. 2003 Oct 22;23(29):9529-9540. PMC6740471, F9
Pathway figure: Cellular model of the rapid signaling of estrogen in hypothalamic neurons
